MNXR205226: reaction in the MetaNetX namespace

Reaction: (5Z,8Z,11Z,14Z)-eicosatetraenoate + 2 H(+) + O2 + NADPH = NADP(+) + 9-HETE + H2O
Mass and charge balanced.

The same reaction in each source database:
- VMH HMR_0933: O2 + h + Nicotinamide adenine dinucleotide phosphate - reduced + arachidonate => Water + Nicotinamide adenine dinucleotide phosphate + 9-Hydroxy-5Z,7E,11Z,14Z-Eicosatetraenoic Acid
